Reaction: H2O + alpha-Methyl-D-glucopyranoside <-> Methanol + alpha-D-Glucose (SABIO-RK)
MetaNetX Reaction: MNXR133067

Pyrococcus furiosus: alpha-glucosidase (EC 3.2.1.20). Source: Purification and characterization of an alpha-glucosidase from a hyperthermophilic archaebacterium, Pyrococcus furiosus, exhibiting a temperature optimum of 105 to 115 degrees C (PMID 2163383).
  - alpha-Methyl-D-glucopyranoside + H2O => alpha-D-Glucose + Methanol; rate law Michaelis-Menten; pH 5.5, 108 °C; Vmax 0.003083 mol s^-1 g^-1, Km(alpha-Methyl-D-glucopyranoside) 0.00077 M
Saccharomyces cerevisiae: alpha-glucosidase (EC 3.2.1.20). Source: Probing the transition states of four glucoside hydrolyses with 13C kinetic isotope effects measured at natural abundance by NMR spectroscopy (PMID 15038730).
  - alpha-Methyl-D-glucopyranoside + H2O => alpha-D-Glucose + Methanol; recombinant; pH 6.8, 25 °C; Km(alpha-Methyl-D-glucopyranoside) 0.061 ± 0.009 M, kcat 0.88 ± 0.05 s^-1, specific enz. activity 4.667e-05 katal l^-1, concentration(alpha-Methyl-D-glucopyranoside) 0.005 to 0.5 M, kcat/Km(alpha-Methyl-D-glucopyranoside) 15 ± 0.2 M^-1 s^-1